Organism: Homo sapiens

Regulation collected from pathway and interaction resources:
- Signalling regulators without a cited paper, each activates [this gene product]: IL12A, IL12B, IL12RB1, IL12RB2, JAK2, TYK2 [Wang]
- Transcription factors without a cited paper, each regulates transcription of [this gene product]: JUN [JASPAR, KEGG, DoRothEA confidence C]
- Binding partners, no direction known: FOS [KEGG]; NFKB1 [KEGG]

Intercellular roles and location: ecm, ligand, secreted

Target: CCL4L1
Identifier: Q8NHW4
Protein name: C-C motif chemokine 4-like